GYL1 (SGD:S000004804)
GO-CAM causal activity model. Organism: Saccharomyces cerevisiae S288C.

Annotated activities:
- GYL1 acts in endoplasmic reticulum to Golgi vesicle-mediated transport [PMID 15802519]
- GYL1 acts in regulation of exocytosis [PMID 15331637]
- GYL1 has protein binding; input GYP5 [PMID 15802519]
- GYL1 has protein binding; input RVS167 [PMID 10992286]
- GYL1 has protein binding; input RVS161 [PMID 10992286]
Other statements:
- GYL1 (located in Golgi-associated vesicle) [PMID 15331637]
- GYL1 (located in cellular bud neck) [PMID 14562095]
- GYL1 (located in cellular bud tip) [PMID 15331637]
- GYL1 (located in cellular bud) [PMID 14562095]
- GYL1 (located in cytoplasm) [PMID 14562095]
- GYL1 (located in incipient cellular bud site) [PMID 15331637]
- GYL1 (located in mitochondrion) [PMID 16823961]
- GYL1 (located in plasma membrane) [PMID 15331637]